Reaction: (E)-2-(2-furyl)-3-(5-nitro-2-furyl)acrylamide (MNXM4922) = (Z)-2-(2-furyl)-3-(5-nitro-2-furyl)acrylamide (MNXM4933)
Mass and charge balanced.
Compounds:
- (E)-2-(2-furyl)-3-(5-nitro-2-furyl)acrylamide (MNXM4922; chebi:15659), C11H8N2O5, charge 0, SMILES NC(=O)/C(=C/C1=CC=C([N+](=O)[O-])O1)C1=CC=CO1
- (Z)-2-(2-furyl)-3-(5-nitro-2-furyl)acrylamide (MNXM4933; chebi:15660), C11H8N2O5, charge 0, SMILES NC(=O)/C(=C\C1=CC=C([N+](=O)[O-])O1)C1=CC=CO1

The same reaction in each source database:
- KEGG: (E)-2-(2-Furyl)-3-(5-nitro-2-furyl)acrylamide <=> (Z)-2-(2-Furyl)-3-(5-nitro-2-furyl)acrylamide
- MetaCyc: (E)-2-(2-furyl)-3-(5-nitro-2-furyl)acrylamide = (Z)-2-(2-furyl)-3-(5-nitro-2-furyl)acrylamide
- Rhea: (E)-2-(2-furyl)-3-(5-nitro-2-furyl)acrylamide = (Z)-2-(2-furyl)-3-(5-nitro-2-furyl)acrylamide
- ModelSEED: (E)-2-(2-Furyl)-3-(5-nitro-2-furyl)acrylamide = (Z)-2-(2-Furyl)-3-(5-nitro-2-furyl)acrylamide

Names: (E)-2-(2-furyl)-3-(5-nitro-2-furyl)acrylamide cis-trans-isomerase; (E)-2-(2-Furyl)-3-(5-nitro-2-furyl)acrylamide cis-trans-isomerase; 2-(2-furyl)-3-(5-nitro-2-furyl)acrylamide cis-trans-isomerase; R04538; furylfuramide isomerase
EC numbers: 5.2.1.6 (furylfuramide isomerase)
Source identifiers: KEGG R04538, MetaCyc FURYLFURAMIDE-ISOMERASE-RXN, Rhea 21848, ModelSEED rxn03125
MetaNetX MNXR108954
